TMPRSS11E (Homo sapiens): relations recorded in Comparative Toxicogenomics Database
Gene-to-gene relations here were derived automatically, often by joining two papers through a shared chemical. They need not mean that one gene acts on the other.

TMPRSS11E has its expression controlled by NOG [PMID 27188386].
TMPRSS11E is affected by 17beta-hydroxy-5alpha-androstan-3-one [PMID 29581250]; CGP 52608 [PMID 28238834]; aflatoxin B1 [PMID 27153756]; benzo[a]pyrene [PMID 27901495]; benzo[e]pyrene [PMID 30157460]; bis(2-ethylhexyl) phthalate [PMID 31163220]; calcitriol [PMID 21592394]; carbamazepine [PMID 25979313]; crocidolite asbestos [PMID 25351596]; dorsomorphin [PMID 27188386]; entinostat [PMID 26272509, 27188386]; isotretinoin [PMID 20436886]; methapyrilene [PMID 30157460]; nickel atom [PMID 24768652]; panobinostat [PMID 27188386]; silicon dioxide [PMID 25351596]; sodium arsenite [PMID 34032870]; testosterone [PMID 21592394]; trichostatin A [PMID 24935251, 27188386]; valproic acid [PMID 24383497, 24935251, 25979313, 26272509, 27188386].
TMPRSS11E is in a complex with RORA.